UDP-sulfoquinovose synthase (EC 3.13.1.1): catalytic mechanism

The SQD1 enzyme from Arabidopsis thaliana catalyses the addition of sulphite to UDP-glucose to form UDP-6-sulphoquinovose and a molecule of water. This is involved in the biosynthesis of the unique sulpholipid SQDG, found in plants and many photosynthetic bacteria.
Reference protein: UDP-sulfoquinovose synthase, chloroplastic, SQD1 (O48917) of Arabidopsis thaliana (Mouse-ear cress)
Reaction: UDP-alpha-D-glucose(2-) (CHEBI:58885) + sulfite (CHEBI:17359) + hydron (CHEBI:15378) => UDP-6-sulfoquinovose(3-) (CHEBI:60009) + water (CHEBI:15377)

Catalytic residues:
- Ser263 (Ser180 in PDB 1qrr chain A, CATH 3.40.50.720): hydrogen bond acceptor, steric role
- Tyr265 (Tyr182 in PDB 1qrr chain A, CATH 3.40.50.720): hydrogen bond acceptor, hydrogen bond donor, proton acceptor, proton donor, steric role
- Lys269 (Lys186 in PDB 1qrr chain A, CATH 3.40.50.720): electrostatic stabiliser, hydrogen bond donor, increase acidity
- Thr228 (Thr145 in PDB 1qrr chain A, CATH 3.40.50.720): electrostatic stabiliser, hydrogen bond acceptor, hydrogen bond donor, steric role
- His266 (His183 in PDB 1qrr chain A, CATH 3.40.50.720): hydrogen bond acceptor, hydrogen bond donor, proton acceptor, proton donor

Mechanism proposal 1 (rating 3 of 3): The 4' hydroxyl is deprotonated by the negatively charged tyrosinate 182. Tyr 182 is stabilised by Lys 186. NAD+ accepts a hydride from the C4' atom, reducing the hydroxyl group to a ketone. This intermediate is stabilised by low barrier hydrogen bonds to Thr 145, which also promote the removal of the O6' hydroxyl, along with a deprotonation of C5' by His 183, to form a water molecule. This forms the UPD-4'-keto-glucose-5-ene intermediate. The sulphur donor then transfers SO3- to the intermediate by electrophilic addition across the C5'=C6' double bond, and the C5' atom is re-protonated by the protonated His 183 residue. The 4'-keto group is then reduced back to a hydroxyl by the O4' protonation by Tyr 182 and the hydride transfer from NADH to the C4' atom.
Step 1. Tyr182 deprotonates the 4'-hydroxyl of UDP-glucose causing the formation of a ketone with concomitant hydride transfer from C4' of the substrate to C4 of NAD+.
Step 2. His183 deprotonates C5' of the intermediate and causes the elimination of the O6' hydroxyl group to form a C5'=C6' double bond. Due to lack of evidence it has been inferred that protonated water acts as the proton donor for the O6' hydroxyl leaving group.
Step 3. Sulfite is added across the double bond by electrophilic addition with His183 protonating the C5' position.
Step 4. NADH transfers a hydride from C4 of NADH to C4' of the intermediate. The resulting alkoxide is protonated by Tyr182.
Chemical components: bimolecular nucleophilic addition, native state of cofactor regenerated, overall reactant used, intermediate terminated, overall product formed, native state of enzyme regenerated, hydride transfer, proton relay, bimolecular electrophilic addition, unimolecular elimination by the conjugate base, dehydration, cofactor used, bimolecular elimination, intermediate formation, proton transfer
References: Mechanistic Roles of Tyrosine 149 and Serine 124 in UDP-galactose 4-Epimerase fromEscherichia coli† (PMID:9271498); The low-barrier hydrogen bond in enzymic catalysis (PMID:9748211); Crystal structure of SQD1, an enzyme involved in the biosynthesis of the plant sulfolipid headgroup donor UDP-sulfoquinovose (PMID:10557279); UDP-sulfoquinovose formation by Sulfolobus acidocaldarius. (PMID:25605538)
